Organism: Desulfovibrio piger ATCC 29098
Source: RegPrecise 3
Regulator type: Transcription factor
Regulation mode: repressor
Size: 16 genes in 6 operons
Method: comparative genomics reconstruction; positions are relative to the first gene's start codon

Regulated operons:
- atpI1-atpI2-atpB-atpE. Site: ATTGTGATAATTTGTACATT at -11 (score 4.7). Genes: atpI1 (DESPIG_02071): ATP synthase protein I; atpI2 (DESPIG_02070): ATP synthase protein I2; atpB (DESPIG_02069): ATP synthase A chain (EC 3.6.3.14); atpE (DESPIG_02068): ATP synthase C chain (EC 3.6.3.14).
- atpF1-atpF2-atpH-atpA-atpG-atpD-atpC. Site: TTTGCGAATTTTGTCACCAA at -99 (score 5). Genes: atpF1 (DESPIG_02016): ATP synthase B' chain (EC 3.6.3.14); atpF2 (DESPIG_02015): ATP synthase F0, B subunit; atpH (DESPIG_02014): ATP synthase delta chain (EC 3.6.3.14); atpA (DESPIG_02013): ATP synthase alpha chain (EC 3.6.3.14); atpG (DESPIG_02012): ATP synthase gamma chain (EC 3.6.3.14); atpD (DESPIG_02011): ATP synthase beta chain (EC 3.6.3.14); atpC (DESPIG_02010): ATP synthase epsilon chain (EC 3.6.3.14).
- sat. Site: TTTGTTAGATTATTCACAAG at -82 (score 5.4). Genes: sat (DESPIG_02241): Sulfate adenylyltransferase, dissimilatory-type (EC 2.7.7.4).
- ppaC. Site: CTTGTGCTAAAGGTAACAAG at -101 (score 4.6). Genes: ppaC (DESPIG_01072): Manganese-dependent inorganic pyrophosphatase (EC 3.6.1.1).
- adk. Site: TCTGTTCTTTTTTGCACAAA at -55 (score 4.7). Genes: adk (DESPIG_01460): Adenylate kinase (EC 2.7.4.3).
- apsB-apsA. Site: CTTGTTACTAAAAACACAAG at -142 (score 4.4). Genes: apsB (DESPIG_02774): Adenylylsulfate reductase beta-subunit (EC 1.8.99.2); apsA (DESPIG_02773): Adenylylsulfate reductase alpha-subunit (EC 1.8.99.2).

Regulon: Rex regulon
Biological process: Energy metabolism
Effector: NADH
Regulator family: Rex
Regulator locus tag: DESPIG_02066
Regulog: Rex - Desulfovibrionales
